Pathway for the control of penile erection and detumescence
A Review of the Pathophysiology and Novel Treatments for Erectile Dysfunction. George F. Lasker, et al. Adv Pharmacol Sci. 2010;2010:730861. PMC2997760, Figure 1

Pathway for the control of penile erection and detumescence. Stimulation of erection originates in the higher centers of the brain that result in upregulation of NANC and cholinergic activity and withdrawal of sympathetic activity in the nerves innervating the corpora cavernosa and small arteries of the penis. This increase in NANC and cholinergic activity results in upregulated NO release from the endothelium and NANC nerve terminals. The NO diffuses into the smooth muscle of the corpora cavernosa and small arteries/arterioles of the penis and binds to the reduced heme iron of soluble guanylate cyclase, activating the enzyme and increasing the formation of cGMP from GTP. cGMP-dependent protein kinase activity opens potassium channels in smooth muscle cells and increases the uptake of calcium into stores. This leads to a decrease in intracellular calcium concentration and smooth muscle cell relaxation. This increases blood flow into the corporal sinuses and the cavernosal sinuses expand trapping blood in the corpora producing a penile erection. Detumescence is initiated by release of vasoconstrictors from sympathetic terminals and endothelium. A cGMP specific phosphodiesterase (type 5) breaks down the cGMP to GTP and terminates the actions of cGMP. Three new pharmacologic targets for the treatment of erectile dysfunction (sGC stimulators/activators, Rho-kinase inhibitors and sodium nitrite) have been identified and may be effective in patients refractory to phosphodiesterase 5 inhibitor treatment. Recent experiments have shown that nitrite is capable of generating bioactive NO in the corpora cavernosa. Soluble guanylate cyclase stimulators (YC-1, A-350619, CFM-1571, and the Bayer compounds BAY 41-2272, BAY 41-8543, and BAY 63-2521) have been shown to act directly on the sGC enzyme and synergize with available NO which could be beneficial in disease states with low NO production and bioavailability. sGC activators (BAY 58-2667, BAY 60-2770 and HMR 1766/S3448) have also been shown to act on oxidized and heme-deficient sGC. Rho-kinase/RhoA activation has been shown to mediate detumescence and maintain flaccidity. Rho kinase inhibits the regulatory subunit of myosin phosphatase within smooth muscle cells and maintains contractile tone under low-cytosolic calcium concentrations. Upregulated Rho-kinase activity has been reported in ED, so Rho-kinase inhibitors (Y-27632 and SAR 407899) have potent erectile effects and offer another therapeutic target for the treatment of ED.

Automatic matches of the figure's words to Homo sapiens gene names (unchecked): NOS3, SGCB
